Computational and Experimental Analysis of Redundancy in the Central Metabolism of Geobacter sulfurreducens
Computational and Experimental Analysis of Redundancy in the Central Metabolism of Geobacter sulfurreducens . Daniel Segura, et al. PLoS Comput Biol. 2008 Feb;4(2):e36. PMC2233667, F6

The metabolic pathway in G. sulfurreducens after the refinement of the network based on the comparison of the in silico predictions with the physiological data from the mutant strains is shown. The underlined reactions represent cases for which the maximum allowed flux was constrained to the wild type levels. The boxes around the enzyme names highlight those proteins that were eliminated. The reactions with the “X” are constrained to have zero flux. Abbreviations are explained in .

Automatic matches of the figure's words to Homo sapiens gene names (unchecked): PC, CS, POR
